Fisetin Inhibits NLRP3 Inflammasome by Suppressing TLR4/MD2-Mediated Mitochondrial ROS Production
Fisetin Inhibits NLRP3 Inflammasome by Suppressing TLR4/MD2-Mediated Mitochondrial ROS Production. Ilandarage Menu Neelaka Molagoda, et al. Antioxidants (Basel). 2021 Aug;10(8):1215. PMC8389007, F8

Schematic representation of the inhibitory effect of fisetin on the NLRP3 inflammasome in BV2 microglial cells. Fisetin inhibits the formation of the NLRP3 inflammasome primarily via two signaling pathways. In the first signaling pathway, fisetin competitively antagonizes the recognition of LPS by the TLR4/MD2 complex by binding to SER438 of TLR4 and occluding the hydrophobic pocket of MD2. This inhibits the canonical NF-κB signaling pathway, which consequently suppresses the transcription of IL-1β. In the second pathway, fisetin downregulates the production of mtROS by promoting the elimination of damaged mitochondria in a p62-dependent manner. The inhibition of mtROS production is associated with a decrease in the formation of the NLRP3 inflammasome, which subsequently inhibits the caspase-1-mediated cleavage of pro-IL-1β to active IL-1β. P2RX7, P2X purinoceptor 7.

Candidate Homo sapiens genes, from OCR of the figure and alias matching: TLR4, IL1B, P2RX7, NLRP3
